Target: MYH2
Organism: Homo sapiens
Identifier: Q9UKX2
Protein name: Myosin-2

Regulation collected from pathway and interaction resources:
- CSNK2A1 (Casein kinase II subunit alpha) acts on MYH2 [PhosphoSite, iPTMnet; PMID 11108967]
- PRKCE (Protein kinase C epsilon type) acts on MYH2 [HPRD, PhosphoPoint; PMID 11897493]
- Signalling regulators without a cited paper, each activates MYH2: CDC42BPA, CXCL8, PPP1R12A, ROCK1, ROCK2 [Wang]
- AR (Androgen receptor) regulates transcription of MYH2 [HTRIdb; PMID 20610535]
- CTNNB1 (Catenin beta-1) induces transcription of MYH2 [TFactS; PMID 18948405]
- ESR1 (Estrogen receptor) regulates transcription of MYH2 [HTRIdb; PMID 18414489]
- MEF2A (Myocyte-specific enhancer factor 2A) induces transcription of MYH2 [SIGNOR; PMID 15728583]
- MEF2C (Myocyte-specific enhancer factor 2C) induces transcription of MYH2 [SIGNOR; PMID 15728583]
- MEF2D (Myocyte-specific enhancer factor 2D) induces transcription of MYH2 [SIGNOR; PMID 15728583]
- POU2F1 (POU domain, class 2, transcription factor 1) induces transcription of MYH2 [SIGNOR; PMID 15728583]
- TCF7L2 (Transcription factor 7-like 2) induces transcription of MYH2 [TFactS; PMID 18948405]
- hsa-miR-23a-3p targets the mRNA of MYH2 [miRTarBase; PMID 22771720]
- Phosphorylation at Ser1921 by CSNK2A1 [PhosphoSite]

Intercellular roles and location: intracellular